Cross-talk between apoptotic pathways
Death receptor-associated pro-apoptotic signaling in aged skeletal muscle. Emidio E. Pistilli, et al. Apoptosis. ;11(12):2115-2126. PMC5271588, F6

Cross-talk between apoptotic pathways. The extrinsic apoptotic pathway, downstream of the type I TNFR, is active in aged skeletal muscle and consists of FADD, caspase-8, and caspase-3. Cleaved caspase-8 can activate BID, which can interact with Bax and promote further pro-apoptotic signaling arising from the mitochondria

Text mining of the figure suggests these Homo sapiens genes: FADD, BID, BAX
